Hadhb (MGI:MGI:2136381)
Organism: Mus musculus
Type: Gene Ontology causal activity model

Annotated activities:
- Hadhb has acetyl-CoA C-acyltransferase activity; occurs in heart [PMID 17116638]
- Hadhb has acetyl-CoA C-acyltransferase activity; occurs in placenta [PMID 15240869]
- Hadhb acts causally upstream of or within fatty acid beta-oxidation [PMID 11390422]
Other statements:
- Hadhb (located in mitochondrial inner membrane) [PMID 12865426]
- Hadhb (located in mitochondrion (part of brain)) [PMID 14651853]
- Hadhb (located in mitochondrion (part of heart)) [PMID 14651853]
- Hadhb (located in mitochondrion (part of heart)) [PMID 17116638]
- Hadhb (located in mitochondrion (part of liver)) [PMID 14651853]
- Hadhb (located in mitochondrion (part of metanephros)) [PMID 14651853]
- Hadhb (located in mitochondrion) [PMID 18614015]
- Hadhb (part of mitochondrial fatty acid beta-oxidation multienzyme complex (part of heart)) [PMID 17116638]